Regulon: MetJ regulon
Organism: Pseudoalteromonas atlantica T6c
Source: RegPrecise 3
Regulator type: Transcription factor
Regulation mode: repressor
Size: 9 genes in 7 operons
Method: comparative genomics reconstruction; positions are relative to the first gene's start codon
Biological process: Methionine metabolism; Methionine biosynthesis
Effector: S-adenosylmethionine
Regulator family: MetJ
Regulator locus tag: Patl_3956
Regulog: MetJ - Alteromonadales

Regulated operons:
- metT. Site: AGACGTCT-(0)-AAACGTCC at -27 (score 7.8). Genes: metT (Patl_1376): Methionine transporter MetT, NhaC antiporter family.
- metF. Sites: AGACTGCT-(0)-AAACATCT at -80 (score 6.6); AGACGTCT-(0)-AAACGTCC at -36 (score 7.8). Genes: metF (Patl_3955): 5,10-methylenetetrahydrofolate reductase (EC 1.5.1.20).
- thrA-thrB-thrC. Sites: AGACGTCT-(0)-AGACGGTT at -262 (score 7.2); TGACATAT-(0)-AGACGTCT at -247 (score 6.4); AGACGTCT-(0)-ATACGGCA at -239 (score 6.3). Genes: thrA (Patl_3580): Aspartokinase (EC 2.7.2.4) / Homoserine dehydrogenase (EC 1.1.1.3); thrB (Patl_3579): Homoserine kinase (EC 2.7.1.39); thrC (Patl_3578): Threonine synthase (EC 4.2.3.1).
- serA. Site: AGACGTCC-(0)-AGATGTCT at -45 (score 7.3). Genes: serA (Patl_1156): D-3-phosphoglycerate dehydrogenase (EC 1.1.1.95).
- metK. Site: AGCCGTTT-(0)-GGACGTCT at -100 (score 7.1). Genes: metK (Patl_3331): S-adenosylmethionine synthetase (EC 2.5.1.6).
- metJ. Sites: GGACGTTT-(0)-AGACGTCT at -126 (score 7.5); AGCCGTCA-(0)-AGATGTTT at -90 (score 6.2). Genes: metJ (Patl_3956): S-adenosylmethionine-responsive transcriptional repressor MetJ.
- metA. Sites: TTACGTTT-(0)-AGACGTCT at -88 (score 6.2); AGACGTCT-(0)-AGACGTAA at -80 (score 6.6). Genes: metA (Patl_3021): Homoserine O-succinyltransferase (EC 2.3.1.46).
